Possible Homo sapiens genes, matched automatically to the figure's text: ATG3, ATG5, BRAF, RBM47, MTOR, FOXO3

Caption: The autophagy signaling pathway. Astragalus alleviates thyroid cancer progression through the Sestrin2/AMPK/mTOR signaling pathway to promote autophagy and induce apoptosis. ATG3 and ATG5 promote autophagy and inhibit thyroid cancer cell proliferation via the RBM47/SNHG5/FOXO3 axis. Aloperine promotes caspase-dependent autophagy through the Akt signaling pathway and synergistically inhibits the PI3K/Akt/mTOR signaling pathway in combination with rapamycin to induce autophagy. BRAFV600E induces autophagy in the presence of the specific inhibitor PLX4720. Additionally, knockdown of BRAFV600E can modulate the LKB1/AMPK/mTOR signaling pathway, thereby inducing apoptosis
Paper: Relationship between programmed cell death and targeted therapy for thyroid cancer in patients with a poor prognosis: an update. Yuejia Zhao, et al. Discov Oncol. 2025 Dec;16(NA). PMC11790539, F4
Pathway figure: Autophagy signaling pathway
